One subsystem of Richards2016 - Genome-scale metabolic reconstruction of Methanococcus maripaludis (iMR539) (BioModels BIOMD0000001099), a genome-scale metabolic model of Methanococcus maripaludis: 1 reaction and 1 gene.

1. L-Aspartate-4-semialdehyde:NADP+ oxidoreductase (phosphorylating), EC 1.2.1.11
   NADPH + 4-Phospho-L-aspartate → NADP + Phosphate + L-Aspartate4-semialdehyde  (cytosol)
   Genes: MMP1391

Subsystem: Lysine Biosynthesis